Protein PLEKHA9 (gene PLEKHA9, UniProt O95397, HMDBP11440, locus 12q)

Organism: Homo sapiens
General function: Involved in glycolipid transporter activity
Domains: GLTP (PF08718)

Associated metabolites
Cer(d18:1/12:0); Cer(d18:1/18:1(9Z)); Cer(d18:1/16:0); Cer(d18:1/18:0); Cer(d18:1/20:0); Cer(d18:1/22:0); Cer(d18:1/24:1(15Z)); Cer(d18:1/26:0); Cer(d18:1/24:0); Cer(d18:1/25:0); Cer(t18:0/16:0); Cer(d18:1/23:0); Cer(d18:0/12:0); Cer(d18:0/14:0); Cer(d18:0/16:0); Cer(d18:0/18:0); Cer(d18:0/18:1(11Z)); Cer(d18:0/18:1(9Z)); Cer(d18:0/20:0); Cer(d18:0/22:0); Cer(d18:0/22:1(13Z)); Cer(d18:0/23:0); Cer(d18:0/24:0); Cer(d18:0/24:1(15Z)); Cer(d18:0/25:0); Cer(d18:0/26:0); Cer(d18:0/26:1(17Z)); Cer(d18:1/14:0); Cer(d18:1/18:1(11Z)); Cer(d18:1/22:1(13Z)); Sphingosine; Sphingosine 1-phosphate; Glucosylsphingosine; Galactosylsphingosine; Phytosphingosine; Phytosphingosine-1-P; Sphinganine; Sphinganine 1-phosphate; 3-Dehydrosphinganine; 3-O-Sulfogalactosylceramide (d18:1/24:0); Galabiosylceramide (d18:1/9Z-18:1); Galabiosylceramide (d18:1/16:0); Galabiosylceramide (d18:1/18:0); Galabiosylceramide (d18:1/20:0); Galabiosylceramide (d18:1/22:0); Galabiosylceramide (d18:1/24:1(15Z)); Galabiosylceramide (d18:1/26:1(17Z)); Galabiosylceramide (d18:1/26:0); Galabiosylceramide (d18:1/24:0); Galabiosylceramide (d18:1/25:0); LacCer(d18:1/12:0); LacCer(d18:1/24:1(15Z)); LacCer(d18:1/26:1(17Z)); LacCer(d18:1/26:0); LacCer(d18:1/25:0); Trihexosylceramide (d18:1/12:0); Trihexosylceramide (d18:1/9Z-18:1); Trihexosylceramide (d18:1/16:0); Trihexosylceramide (d18:1/18:0); Trihexosylceramide (d18:1/20:0); Trihexosylceramide (d18:1/22:0); Trihexosylceramide (d18:1/24:1(15Z)); Trihexosylceramide (d18:1/26:1(17Z)); Trihexosylceramide (d18:1/24:0); Trihexosylceramide (d18:1/25:0); Tetrahexosylceramide (d18:1/12:0); Tetrahexosylceramide (d18:1/9Z-18:1); Tetrahexosylceramide (d18:1/16:0); Tetrahexosylceramide (d18:1/18:0); Tetrahexosylceramide (d18:1/20:0); Tetrahexosylceramide (d18:1/22:0); Tetrahexosylceramide (d18:1/24:1(15Z)); Tetrahexosylceramide (d18:1/26:1(17Z)); Tetrahexosylceramide (d18:1/26:0); Tetrahexosylceramide (d18:1/24:0); Tetrahexosylceramide (d18:1/25:0); GlcCer(d18:1/12:0); GlcCer(d18:1/9Z-18:1); GlcCer(d18:1/16:0); GlcCer(d18:1/18:0); GlcCer(d18:1/20:0); GlcCer(d18:1/22:0); GlcCer(d18:1/24:1(15Z)); GlcCer(d18:1/26:1(17Z)); GlcCer(d18:1/26:0); GlcCer(d18:1/24:0); GlcCer(d18:1/25:0); LacCer(d18:1/16:0); Dihydroceramide; Galactosylceramide (d18:1/16:0); Galactosylceramide (d18:1/18:0); Galactosylceramide (d18:1/20:0); Galactosylceramide (d18:1/22:0); Galactosylceramide (d18:1/24:1(15Z)); Galactosylceramide (d18:1/26:1(17Z)); Galactosylceramide (d18:1/18:1(9Z)); LacCer(d18:1/18:0); Lactosyceramide (d18:1/18:1(9Z)); LacCer(d18:1/22:0); LacCer(d18:1/24:0); Inositol-P-ceramide; Mannosyl-diinositol-phosphorylceramide; Mannosyl-inositol-phosphorylceramide; 3-O-Sulfogalactosylceramide (d18:1/12:0); 3-O-Sulfogalactosylceramide (d18:1/14:0); 3-O-Sulfogalactosylceramide (d18:1/16:0); 3-O-Sulfogalactosylceramide (d18:1/18:0); 3-O-Sulfogalactosylceramide (d18:1/20:0); 3-O-Sulfogalactosylceramide (d18:1/22:0); 3-O-Sulfogalactosylceramide (d18:1/18:1(9Z)); 3-O-Sulfogalactosylceramide (d18:1/24:1(15Z)); 3-O-Sulfogalactosylceramide (d18:1/26:1(17Z)); Galactosylceramide (d18:1/12:0); Galactosylceramide (d18:1/14:0); SM(d18:1/18:0); SM(d18:0/16:0); SM(d18:1/16:0); SM(d16:1/24:1(15Z)); SM(d17:1/24:0); SM(d17:1/24:1(15Z)); SM(d18:1/24:0); SM(d18:1/26:0); SM(d19:1/24:1(15Z)); SM(d18:0/12:0); SM(d18:0/14:0); SM(d18:0/18:0); SM(d18:0/18:1(11Z)); SM(d18:0/18:1(9Z)); SM(d18:0/20:0); SM(d18:0/22:0); SM(d18:0/22:1(13Z)); SM(d18:0/23:0); SM(d18:0/24:0); SM(d18:0/24:1(15Z)); SM(d18:1/12:0); SM(d18:1/14:0); SM(d18:1/18:1(11Z)); SM(d18:1/18:1(9Z)); SM(d18:1/20:0); SM(d18:1/22:0); SM(d18:1/22:1(13Z)); SM(d18:1/23:0); SM(d18:1/24:1(15Z)); N-Glycoloylganglioside GM2; N-Glycoloylganglioside GM1; Ganglioside GM3 (d18:1/12:0); Ganglioside GM3 (d18:1/9Z-18:1); Ganglioside GM3 (d18:1/16:0); Ganglioside GM3 (d18:1/18:0); Ganglioside GM3 (d18:1/20:0); Ganglioside GM3 (d18:1/22:0); Ganglioside GM3 (d18:1/24:1(15Z)); Ganglioside GM3 (d18:1/26:1(17Z))); Ganglioside GM3 (d18:1/26:0); Ganglioside GM3 (d18:1/24:0); Ganglioside GM3 (d18:1/25:0); Ganglioside GM1 (18:1/12:0); Ganglioside GM1 (18:1/9Z-18:1); Ganglioside GM1 (18:1/16:0); Ganglioside GM1 (18:1/18:0); Ganglioside GM1 (18:1/20:0); Ganglioside GM1 (18:1/22:0); Ganglioside GM1 (d18:1/24:1(15Z)); Ganglioside GM1 (d18:1/26:1(17Z))); Ganglioside GM1 (d18:1/26:0); Ganglioside GM1 (d18:1/24:0); Ganglioside GM1 (d18:1/25:0); Ganglioside GM2 (d18:1/12:0); Ganglioside GM2 (d18:1/9Z-18:1); Ganglioside GM2 (d18:1/16:0); Ganglioside GM2 (d18:1/18:0); Ganglioside GM2 (d18:1/20:0); Ganglioside GM2 (d18:1/22:0); Ganglioside GM2 (d18:1/24:1(15Z)); Ganglioside GM2 (d18:1/26:1(17Z)); Ganglioside GM2 (d18:1/26:0); Ganglioside GM2 (d18:1/24:0); Ganglioside GM2 (d18:1/25:0); Ganglioside GM1 (d18:0/12:0); Ganglioside GM1 (d18:0/14:0); Ganglioside GM1 (d18:0/16:0); Ganglioside GM1 (d18:0/18:0); Ganglioside GM1 (d18:0/18:1(11Z)); Ganglioside GM1 (d18:0/18:1(9Z)); Ganglioside GM1 (d18:0/20:0); Ganglioside GM1 (d18:0/22:0); Ganglioside GM1 (d18:0/22:1(13Z)); Ganglioside GM1 (d18:0/23:0); Ganglioside GM1 (d18:0/24:0); Ganglioside GM1 (d18:0/24:1(15Z)); Ganglioside GM1 (d18:0/25:0); Ganglioside GM1 (d18:0/26:0); Ganglioside GM1 (d18:0/26:1(17Z)); Ganglioside GM1 (d18:1/14:0); Ganglioside GM1 (d18:1/18:1(11Z)); Ganglioside GM1 (d18:1/22:1(13Z)); Ganglioside GM1 (d18:1/23:0); Ganglioside GM2 (d18:0/12:0); Ganglioside GM2 (d18:0/14:0); Ganglioside GM2 (d18:0/16:0); Ganglioside GM2 (d18:0/18:0); Ganglioside GM2 (d18:0/18:1(11Z)); Ganglioside GM2 (d18:0/18:1(9Z)); Ganglioside GM2 (d18:0/20:0); Ganglioside GM2 (d18:0/22:0); Ganglioside GM2 (d18:0/22:1(13Z)); Ganglioside GM2 (d18:0/23:0); Ganglioside GM2 (d18:0/24:0); Ganglioside GM2 (d18:0/24:1(15Z)); Ganglioside GM2 (d18:0/25:0); Ganglioside GM2 (d18:0/26:0); Ganglioside GM2 (d18:0/26:1(17Z)); Ganglioside GM2 (d18:1/14:0); Ganglioside GM2 (d18:1/18:1(11Z)); Ganglioside GM2 (d18:1/22:1(13Z)); Ganglioside GM2 (d18:1/23:0); Ganglioside GM3 (d18:0/12:0); Ganglioside GM3 (d18:0/14:0); Ganglioside GM3 (d18:0/16:0); Ganglioside GM3 (d18:0/18:0); Ganglioside GM3 (d18:0/18:1(11Z)); Ganglioside GM3 (d18:0/18:1(9Z)); Ganglioside GM3 (d18:0/20:0); Ganglioside GM3 (d18:0/22:0); Ganglioside GM3 (d18:0/22:1(13Z)); Ganglioside GM3 (d18:0/23:0); Ganglioside GM3 (d18:0/24:0); Ganglioside GM3 (d18:0/24:1(15Z)); Ganglioside GM3 (d18:0/25:0); Ganglioside GM3 (d18:0/26:0); Ganglioside GM3 (d18:0/26:1(17Z)); Ganglioside GM3 (d18:1/14:0); Ganglioside GM3 (d18:1/18:1(11Z)); Ganglioside GM3 (d18:1/22:1(13Z)); Ganglioside GM3 (d18:1/23:0); Ganglioside GT1b (d18:0/12:0); Ganglioside GT1b (d18:0/14:0); Ganglioside GT1b (d18:0/16:0); Ganglioside GT1b (d18:0/18:0); Ganglioside GT1b (d18:0/18:1(11Z)); Ganglioside GT1b (d18:0/18:1(9Z)); Ganglioside GT1b (d18:0/20:0); Ganglioside GT1b (d18:0/22:0); Ganglioside GT1b (d18:0/22:1(13Z)); Ganglioside GT1b (d18:0/23:0); Ganglioside GT1b (d18:0/24:0); Ganglioside GT1b (d18:0/24:1(15Z)); Ganglioside GT1b (d18:0/25:0); Ganglioside GT1b (d18:0/26:0); Ganglioside GT1b (d18:0/26:1(17Z)); Ganglioside GT1b (d18:1/12:0); Ganglioside GT1b (d18:1/14:0); Ganglioside GT1b (d18:1/16:0); Ganglioside GT1b (d18:1/18:0); Ganglioside GT1b (d18:1/18:1(11Z)); Ganglioside GT1b (d18:1/18:1(9Z)); Ganglioside GT1b (d18:1/20:0); Ganglioside GT1b (d18:1/22:0); Ganglioside GT1b (d18:1/22:1(13Z)); Ganglioside GT1b (d18:1/23:0); Ganglioside GT1b (d18:1/24:0); Ganglioside GT1b (d18:1/24:1(15Z)); Ganglioside GT1b (d18:1/25:0); Ganglioside GT1b (d18:1/26:0); Ganglioside GT1b (d18:1/26:1(17Z)); Ganglioside GT1c (d18:0/12:0); Ganglioside GT1c (d18:0/14:0); Ganglioside GT1c (d18:0/16:0); Ganglioside GT1c (d18:0/18:0); Ganglioside GT1c (d18:0/18:1(11Z)); Ganglioside GT1c (d18:0/18:1(9Z)); Ganglioside GT1c (d18:0/20:0); Ganglioside GT1c (d18:0/22:0); Ganglioside GT1c (d18:0/22:1(13Z)); Ganglioside GT1c (d18:0/23:0); Ganglioside GT1c (d18:0/24:0); Ganglioside GT1c (d18:0/24:1(15Z)); Ganglioside GT1c (d18:0/25:0); Ganglioside GT1c (d18:0/26:0); Ganglioside GT1c (d18:0/26:1(17Z)); Ganglioside GT1c (d18:1/12:0); Ganglioside GT1c (d18:1/14:0); Ganglioside GT1c (d18:1/16:0); Ganglioside GT1c (d18:1/18:0); Ganglioside GT1c (d18:1/18:1(11Z)); Ganglioside GT1c (d18:1/18:1(9Z)); Ganglioside GT1c (d18:1/20:0); Ganglioside GT1c (d18:1/22:0); Ganglioside GT1c (d18:1/22:1(13Z)); Ganglioside GT1c (d18:1/23:0); Ganglioside GT1c (d18:1/24:0); Ganglioside GT1c (d18:1/24:1(15Z)); Ganglioside GT1c (d18:1/25:0); Ganglioside GT1c (d18:1/26:0); Ganglioside GT1c (d18:1/26:1(17Z)); Ganglioside GT2 (d18:0/12:0); Ganglioside GT2 (d18:0/14:0); Ganglioside GT2 (d18:0/16:0); Ganglioside GT2 (d18:0/18:0); Ganglioside GT2 (d18:0/18:1(11Z)); Ganglioside GT2 (d18:0/18:1(9Z)); Ganglioside GT2 (d18:0/20:0); Ganglioside GT2 (d18:0/22:0); Ganglioside GT2 (d18:0/22:1(13Z)); Ganglioside GT2 (d18:0/23:0); Ganglioside GT2 (d18:0/24:0); Ganglioside GT2 (d18:0/24:1(15Z)); Ganglioside GT2 (d18:0/25:0); Ganglioside GT2 (d18:0/26:0); Ganglioside GT2 (d18:0/26:1(17Z)); Ganglioside GT2 (d18:1/12:0); Ganglioside GT2 (d18:1/14:0); Ganglioside GT2 (d18:1/16:0); Ganglioside GT2 (d18:1/18:0); Ganglioside GT2 (d18:1/18:1(11Z)); Ganglioside GT2 (d18:1/18:1(9Z)); Ganglioside GT2 (d18:1/20:0); Ganglioside GT2 (d18:1/22:0); Ganglioside GT2 (d18:1/22:1(13Z)); Ganglioside GT2 (d18:1/23:0); Ganglioside GT2 (d18:1/24:0); Ganglioside GT2 (d18:1/24:1(15Z)); Ganglioside GT2 (d18:1/25:0); Ganglioside GT2 (d18:1/26:0); Ganglioside GT2 (d18:1/26:1(17Z)); Ganglioside GT3 (d18:0/12:0); Ganglioside GT3 (d18:0/14:0); Ganglioside GT3 (d18:0/16:0); Ganglioside GT3 (d18:0/18:0); Ganglioside GT3 (d18:0/18:1(11Z)); Ganglioside GT3 (d18:0/18:1(9Z)); Ganglioside GT3 (d18:0/20:0); Ganglioside GT3 (d18:0/22:0); Ganglioside GT3 (d18:0/22:1(13Z)); Ganglioside GT3 (d18:0/23:0); Ganglioside GT3 (d18:0/24:0); Ganglioside GT3 (d18:0/24:1(15Z)); Ganglioside GT3 (d18:0/25:0); Ganglioside GT3 (d18:0/26:0); Ganglioside GT3 (d18:0/26:1(17Z)); Ganglioside GT3 (d18:1/12:0); Ganglioside GT3 (d18:1/14:0); Ganglioside GT3 (d18:1/16:0); Ganglioside GT3 (d18:1/18:0); Ganglioside GT3 (d18:1/18:1(11Z)); Ganglioside GT3 (d18:1/18:1(9Z)); Ganglioside GT3 (d18:1/20:0); Ganglioside GT3 (d18:1/22:0); Ganglioside GT3 (d18:1/22:1(13Z)); Ganglioside GT3 (d18:1/23:0); Ganglioside GT3 (d18:1/24:0); Ganglioside GT3 (d18:1/24:1(15Z)); Ganglioside GT3 (d18:1/25:0); Ganglioside GT3 (d18:1/26:0); Ganglioside GT3 (d18:1/26:1(17Z)); Ganglioside GD3 (d18:1/12:0); Ganglioside GD3 (d18:1/9Z-18:1); Ganglioside GD3 (d18:1/16:0); Ganglioside GD3 (d18:1/18:0); Ganglioside GD3 (d18:1/20:0); Ganglioside GD3 (d18:1/22:0); Ganglioside GD3 (d18:1/24:1(15Z)); Ganglioside GD3 (d18:1/26:1(17Z)); Ganglioside GD3 (d18:1/26:0); Ganglioside GD3 (d18:1/24:0); Ganglioside GD3 (d18:1/25:0); Ganglioside GD2 (d18:1/12:0); Ganglioside GD2 (d18:1/9Z-18:1); Ganglioside GD2 (d18:1/16:0); Ganglioside GD2 (d18:1/18:0); Ganglioside GD2 (d18:1/20:0); Ganglioside GD2 (d18:1/22:0); Ganglioside GD2 (d18:1/24:1(15Z)); Ganglioside GD2 (d18:1/26:1(15Z)); Ganglioside GD2 (d18:1/26:0); Ganglioside GD2 (d18:1/24:0); Ganglioside GD2 (d18:1/25:0); Ganglioside GD1a (d18:0/12:0); Ganglioside GD1a (d18:0/14:0); Ganglioside GD1a (d18:0/16:0); Ganglioside GD1a (d18:0/18:0); Ganglioside GD1a (d18:0/18:1(11Z)); Ganglioside GD1a (d18:0/18:1(9Z)); Ganglioside GD1a (d18:0/20:0); Ganglioside GD1a (d18:0/22:0); Ganglioside GD1a (d18:0/22:1(13Z)); Ganglioside GD1a (d18:0/23:0); Ganglioside GD1a (d18:0/24:0); Ganglioside GD1a (d18:0/24:1(15Z)); Ganglioside GD1a (d18:0/25:0); Ganglioside GD1a (d18:0/26:0); Ganglioside GD1a (d18:0/26:1(17Z)); Ganglioside GD1a (d18:1/12:0); Ganglioside GD1a (d18:1/14:0); Ganglioside GD1a (d18:1/16:0); Ganglioside GD1a (d18:1/18:0); Ganglioside GD1a (d18:1/18:1(11Z)); Ganglioside GD1a (d18:1/18:1(9Z)); Ganglioside GD1a (d18:1/20:0); Ganglioside GD1a (d18:1/22:0); Ganglioside GD1a (d18:1/22:1(13Z)); Ganglioside GD1a (d18:1/23:0); Ganglioside GD1a (d18:1/24:0); Ganglioside GD1a (d18:1/24:1(15Z)); Ganglioside GD1a (d18:1/25:0); Ganglioside GD1a (d18:1/26:0); Ganglioside GD1a (d18:1/26:1(17Z)); Ganglioside GD1b (d18:0/12:0); Ganglioside GD1b (d18:0/14:0); Ganglioside GD1b (d18:0/16:0); Ganglioside GD1b (d18:0/18:0); Ganglioside GD1b (d18:0/18:1(11Z)); Ganglioside GD1b (d18:0/18:1(9Z)); Ganglioside GD1b (d18:0/20:0); Ganglioside GD1b (d18:0/22:0); Ganglioside GD1b (d18:0/22:1(13Z)); Ganglioside GD1b (d18:0/23:0); Ganglioside GD1b (d18:0/24:0); Ganglioside GD1b (d18:0/24:1(15Z)); Ganglioside GD1b (d18:0/25:0); Ganglioside GD1b (d18:0/26:0); Ganglioside GD1b (d18:0/26:1(17Z)); Ganglioside GD1b (d18:1/12:0); Ganglioside GD1b (d18:1/14:0); Ganglioside GD1b (d18:1/16:0); Ganglioside GD1b (d18:1/18:0); Ganglioside GD1b (d18:1/18:1(11Z)); Ganglioside GD1b (d18:1/18:1(9Z)); Ganglioside GD1b (d18:1/20:0); Ganglioside GD1b (d18:1/22:0); Ganglioside GD1b (d18:1/22:1(13Z)); Ganglioside GD1b (d18:1/23:0); Ganglioside GD1b (d18:1/24:0); Ganglioside GD1b (d18:1/24:1(15Z)); Ganglioside GD1b (d18:1/25:0); Ganglioside GD1b (d18:1/26:0); Ganglioside GD1b (d18:1/26:1(17Z)); Ganglioside GD2 (d18:0/12:0); Ganglioside GD2 (d18:0/14:0); Ganglioside GD2 (d18:0/16:0); Ganglioside GD2 (d18:0/18:0); Ganglioside GD2 (d18:0/18:1(11Z)); Ganglioside GD2 (d18:0/18:1(9Z)); Ganglioside GD2 (d18:0/20:0); Ganglioside GD2 (d18:0/22:0); Ganglioside GD2 (d18:0/22:1(13Z)); Ganglioside GD2 (d18:0/23:0); Ganglioside GD2 (d18:0/24:0); Ganglioside GD2 (d18:0/24:1(15Z)); Ganglioside GD2 (d18:0/25:0); Ganglioside GD2 (d18:0/26:0); Ganglioside GD2 (d18:0/26:1(17Z)); Ganglioside GD2 (d18:1/14:0); Ganglioside GD2 (d18:1/18:1(11Z)); Ganglioside GD2 (d18:1/22:1(13Z)); Ganglioside GD2 (d18:1/23:0); Ganglioside GD3 (d18:0/12:0); Ganglioside GD3 (d18:0/14:0); Ganglioside GD3 (d18:0/16:0); Ganglioside GD3 (d18:0/18:0); Ganglioside GD3 (d18:0/18:1(11Z)); Ganglioside GD3 (d18:0/18:1(9Z)); Ganglioside GD3 (d18:0/20:0); Ganglioside GD3 (d18:0/22:0); Ganglioside GD3 (d18:0/22:1(13Z)); Ganglioside GD3 (d18:0/23:0); Ganglioside GD3 (d18:0/24:0); Ganglioside GD3 (d18:0/24:1(15Z)); Ganglioside GD3 (d18:0/25:0); Ganglioside GD3 (d18:0/26:0); Ganglioside GD3 (d18:0/26:1(17Z)); Ganglioside GD3 (d18:1/14:0); Ganglioside GD3 (d18:1/18:1(11Z)); Ganglioside GD3 (d18:1/22:1(13Z)); Ganglioside GD3 (d18:1/23:0); Ganglioside GQ1c (d18:0/12:0); Ganglioside GQ1c (d18:0/14:0); Ganglioside GQ1c (d18:0/16:0); Ganglioside GQ1c (d18:0/18:0); Ganglioside GQ1c (d18:0/18:1(11Z)); Ganglioside GQ1c (d18:0/18:1(9Z)); Ganglioside GQ1c (d18:0/20:0); Ganglioside GQ1c (d18:0/22:0); Ganglioside GQ1c (d18:0/22:1(13Z)); Ganglioside GQ1c (d18:0/23:0); Ganglioside GQ1c (d18:0/24:0); Ganglioside GQ1c (d18:0/24:1(15Z)); Ganglioside GQ1c (d18:0/25:0); Ganglioside GQ1c (d18:0/26:0); Ganglioside GQ1c (d18:0/26:1(17Z)); Ganglioside GQ1c (d18:1/12:0); Ganglioside GQ1c (d18:1/14:0); Ganglioside GQ1c (d18:1/16:0); Ganglioside GQ1c (d18:1/18:0); Ganglioside GQ1c (d18:1/18:1(11Z)); Ganglioside GQ1c (d18:1/18:1(9Z)); Ganglioside GQ1c (d18:1/20:0); Ganglioside GQ1c (d18:1/22:0); Ganglioside GQ1c (d18:1/22:1(13Z)); Ganglioside GQ1c (d18:1/23:0); Ganglioside GQ1c (d18:1/24:0); Ganglioside GQ1c (d18:1/24:1(15Z)); Ganglioside GQ1c (d18:1/25:0); Ganglioside GQ1c (d18:1/26:0); Ganglioside GQ1c (d18:1/26:1(17Z)); SM(d18:1/26:1(17Z)); SM(d18:0/14:1(9Z)(OH)); SM(d18:0/16:1(9Z)(OH)); SM(d18:0/16:1(9Z)); SM(d18:0/20:2(11Z,14Z)); SM(d18:0/22:1(13Z)(OH)); SM(d18:0/22:2(13Z,16Z)(OH)); SM(d18:0/22:3(10Z,13Z,16Z)); SM(d18:0/24:1(15Z)(OH))

Gene Ontology
Component: cell part; intracellular part; cytoplasm
Function: binding; lipid transporter activity; lipid binding; glycolipid binding; glycolipid transporter activity; substrate-specific transporter activity; transporter activity
Process: glycolipid transport; transport; lipid transport; establishment of localization

References
PMID 15489334